benzyl benzoate
Rattus norvegicus, Comparative Toxicogenomics Database, MeSH C006723

Benzyl benzoate affects the expression of mRNA:
- Nefh (PMID 22954530)
